IscR regulon
Roseovarius sp. 217, RegPrecise 3

Biological process: Iron-sulfur cluster biogenesis; Iron homeostasis
Effector: Iron-sulfur cluster redox state; Iron ion, (Fe2+)
Regulator family: Rrf2
Regulator locus tag: ROS217_20542
Regulog: IscR - Rhodobacterales
Regulator type: Transcription factor
Regulation mode: repressor (activator)
Size: 25 genes in 8 operons
Method: comparative genomics reconstruction; positions are relative to the first gene's start codon

Regulated operons:
- fbpC. Site: CCCGATAGATTTGATCGGA at -36 (score 4.1). Genes: fbpC (ROS217_20592): Ferric iron ABC transporter, ATP-binding protein.
- araX. Site: CCTGATGTAATTTGTCAAC at -165 (score 4.1). Genes: araX (ROS217_22877): Iron-regulated transcriptional regulator, AraC family.
- hmuR. Site: CTTGACTCTTTTACTCATA at -198 (score 4.4). Genes: hmuR (ROS217_17442): TonB-dependent hemin , ferrichrome receptor.
- fhuA-fhuD-fhuB-fhuC. Site: CCTGAGTTAAAGAGTCGGA at -30 (score 4.7). Genes: fhuA (ROS217_22882): Ferric hydroxamate outer membrane receptor FhuA; fhuD (ROS217_22887): Ferric hydroxamate ABC transporter (TC 3.A.1.14.3), periplasmic substrate binding protein FhuD; fhuB (ROS217_22892): Ferric hydroxamate ABC transporter (TC 3.A.1.14.3), permease component FhuB; fhuC (ROS217_22897): Ferric hydroxamate ABC transporter (TC 3.A.1.14.3), ATP-binding protein FhuC.
- fbpA. Sites: ATTGACTCTTTTAGTCAGA at -70 (score 4.8); CCCCATCAAATCACTCGGA at -38 (score 3.8). Genes: fbpA (ROS217_23057): Ferric iron ABC transporter, iron-binding protein.
- iscR-iscS-sufB-RSP_0439-ROS217_20522-sufC-sufD-RSP_0433-ROS217_20502-sufS. Site: CTTGACGACTTCGCTCGGG at -120 (score 3.5). Genes: iscR (ROS217_20542): Iron-sulfur cluster regulator IscR, Rrf2 family; iscS (ROS217_20537): Cysteine desulfurase (EC 2.8.1.7); sufB (ROS217_20532): Iron-sulfur cluster assembly protein SufB; RSP_0439 (ROS217_20527): protein of unknown function DUF74; ROS217_20522: hypothetical protein; sufC (ROS217_20517): Iron-sulfur cluster assembly ATPase protein SufC; sufD (ROS217_20512): Iron-sulfur cluster assembly protein SufD; RSP_0433 (ROS217_20507): hypothetical protein; ROS217_20502: hypothetical protein; sufS (ROS217_20497): Cysteine desulfurase (EC 2.8.1.7), SufS subfamily.
- irpA-hmuX-COG3488-COG3489-COG3490. Site: GCCTACTAAATCAGTCAAC at -147 (score 4.6). Genes: irpA (ROS217_10107): Iron-regulated protein A precursor; hmuX (ROS217_10102): hypothetical porin; COG3488 (ROS217_10097): Probable thiol oxidoreductase with 2 cytochrome c heme-binding sites; COG3489 (ROS217_10092): Predicted periplasmic lipoprotein; COG3490 (ROS217_10087): Uncharacterised conserved protein UCP028101.
- hemP-ROS217_23860. Sites: TCTGATCAAAAGAATCGGA at -152 (score 4.2); CCTTATTAATTAAGTCAGA at -124 (score 4.7). Genes: hemP (ROS217_23865): Hemin uptake protein HemP; ROS217_23860: hypothetical protein.
